Cytochrome P450 monooxygenase atE (gene ATE, UniProt Q0CJ57, HMDBP14449); also called Terreic acid biosynthesis cluster protein E

Organism: Aspergillus terreus NIH2624
EC: 1.14.-.-
Specific function: Cytochrome P450 monooxygenase; part of the gene cluster that mediates the biosynthesis of terreic acid, a quinone epoxide inhibitor of Bruton's tyrosine kinase (PubMed:24534845, PubMed:25265334). The first step of the pathway is the synthesis of 6-methylsalicylic acid (6-MSA) by the 6-methylsalicylic acid synthase atX (PubMed:9003280, PubMed:9438344, PubMed:25265334). In the biosynthesis of 6-MSA, atX utilizes one acetyl-CoA and three malonyl-CoAs as its substrates and catalyzes a series of programmed reactions including Claisen condensation, dehydration, reduction, and cyclization to yield 6-MSA (PubMed:9003280, PubMed:9438344, PubMed:25265334). The 6-methylsalicylic acid decarboxylase atA then catalyzes the decarboxylative hydroxylation of 6-MSA to 3-methylcatechol (PubMed:25265334). The next step is the conversion of 3-methylcatechol to terremutin via several oxidation steps involving the cytochrome P450 monooxygenase atE and probably also the cytochrome P450 monooxygenase atG (PubMed:25265334). Lastly, atC is required for the oxidation of terremutin to terreic acid (PubMed:25265334). No function could be assigned to atD yet, although it is involved in the biosynthesis of terreic acid (PubMed:25265334).
Domains: p450 (PF00067)

Associated metabolites:
Terreic acid

Gene Ontology:
Molecular function: iron ion binding; monooxygenase activity; heme binding; oxidoreductase activity, acting on paired donors, with incorporation or reduction of molecular oxygen

References:
PMID 9003280, PMID 9438344, PMID 10051623, PMID 24534845, PMID 25265334, PMID 23686727